Interaction between the canonical WNT signaling pathway and other signaling pathways implicated in MPNST tumorigenesis
Extending the Convergence of Canonical WNT Signaling and Classic Cancer Pathways for Treatment of Malignant Peripheral Nerve Sheath Tumors. Karlyne M. Reilly. Cancer Discov. ;3(6):610-612. PMC5006627, F1

Interaction between the canonical WNT signaling pathway and other signaling pathways implicated in MPNST tumorigenesis. Genes identified as common insertion sites in the SB screen are shown in cyan. Genes overexpressed in MPNSTs by microarray analysis are shown in red and genes underexpressed are shown in green.

Text mining of the figure suggests these Homo sapiens genes: RSPO2, CXCR4, TNKS, PTEN, GSK3B, APC, CTNNB1, MYC, CCND1, BIRC5, LEF1, LRP6, LRP5
